Pathway: tRNA-queuosine biosynthesis
Organism: Streptococcus pyogenes serotype M1

Class: tRNA modification

Member: S-adenosylmethionine:tRNA ribosyltransferase-isomerase, gene queA (SPy_1400), UniProt Q99Z49, EC 2.4.99.17
  7-aminomethyl-7-carbaguanosine(34) in tRNA + S-adenosyl-L-methionine = epoxyqueuosine(34) in tRNA + adenine + L-methionine + 2 H(+) [RHEA:32155]
  Location: Cytoplasm
  Evidence for the pathway: by sequence model
Member: Epoxyqueuosine reductase QueH, gene queH (SPy_0233), UniProt Q9A1K3, EC 1.17.99.6
  epoxyqueuosine(34) in tRNA + AH2 = queuosine(34) in tRNA + A + H2O [RHEA:32159] PMID:28128549
  Evidence for the pathway: curator inference (PMID:28128549)
Member: Queuine tRNA-ribosyltransferase, gene tgt (SPy_0203), UniProt Q9A1L6, EC 2.4.2.29
  7-aminomethyl-7-carbaguanine + guanosine(34) in tRNA = 7-aminomethyl-7-carbaguanosine(34) in tRNA + guanine [RHEA:24104]
  Cofactors: Zn(2+)
  Evidence for the pathway: by sequence model
